# Module M40: transport

Organism: Bacillus subtilis subsp. subtilis str. 168
Source: Abasy Atlas
Method: natural decomposition of the regulatory network into locally independent modules

Genes:
- yxdJ: transcriptional regulator
- yxdL: ABC transporter ATP-binding protein
- yxdM: ABC transporter permease
- yxeA: hypothetical protein

Enriched processes: transport (GO:0006810, q = 2.5e-02)
